Methyltransferase (B6264_27840, UniProt A0A1E7NCM1)

Organism: not recorded

Reactions catalysed:
S-Adenosylmethionine + Pretetramid <=> S-Adenosylhomocysteine + 6-Methylpretetramide